Pathway figure: Mechanism diagram
Paper: BM-MSCs display altered gene expression profiles in B-cell acute lymphoblastic leukemia niches and exert pro-proliferative effects via overexpression of IFI6. Chengyun Pan, et al. J Transl Med. 2023;21(2):593. PMC10478283, F8
Text mining of the figure suggests these Homo sapiens genes: MSC, POU5F1, SOX2, NANOG, HOXB4, CXCR4

Caption: Mechanism diagram. MSCs in leukemia niche exhibite alterations in multilineage differentiation, cell cycle, cell senescence and gene expression profiles, and exert pro-proliferative effects through overexpression of IFI6. Mechanistically, IFI6 might promote the proliferation of B-ALL cells by stimulating the SDF-1/CXCR4 axis to activate the ERK signaling pathway, targeting IFI6 or related signaling pathways might be an important measure to reduce leukemia cell proliferation. *The indicator is statistically different in at least one of the comparisons
